A compound

[Properties]
  Formula: C2H6N2O
  Exact mass: 74.0480
  Mol weight: 74.08

[Pathways]
  Chemical carcinogenesis - DNA adducts (map05204)

[Networks]
  DNA adduct formation (cancer) (nt06250)

The compound described above: N-Nitrosodimethylamine
KEGG compound C14704
Also called: Dimethylnitrosamine

[Cross-references]
  CAS: 62-75-9
  PubChem: 17395703
  ChEBI: 35807
  NIKKAJI: J1.928C
